# DguA (dguA, PA5084)

Organism: Pseudomonas aeruginosa PAO1
Location: Cytoplasmic Membrane
General function: oxidation-reduction process, D-amino acid catabolic process
Specific function: D-amino-acid dehydrogenase activity, oxidoreductase activity